Reaction catalysed:
- dichlorochromopyrrolate + 4 NADH + 4 O2 + 6 H(+) = dichloroarcyriaflavin A + 2 CO2 + 4 NAD(+) + 6 H2O
Rhea reactions: dichlorochromopyrrolate + 4 NADH + 4 O2 + 6 H(+) = dichloroarcyriaflavin A + 2 CO2 + 4 NAD(+) + 6 H2O (RHEA:27314)

This is EC 1.13.12.17, dichloroarcyriaflavin A synthase.
Class: Oxidoreductases (EC 1.-.-.-) > Acting on single donors with incorporation of molecular oxygen (oxygenases). The oxygen incorporated need not be derived from O2 (EC 1.13.-.-) > With incorporation of one atom of oxygen (internal monooxygenases or internal mixed function oxidases) (EC 1.13.12.-)
Comments:
- The conversion of dichlorochromopyrrolate to dichloroarcyriaflavin A is a complex process that involves two enzyme components.
- RebP is an NAD-dependent cytochrome P450 oxygenase that performs an aryl-aryl bond formation yielding the six-ring indolocarbazole scaffold.
- Along with RebC, a flavin-dependent hydroxylase, it also catalyzes the oxidative decarboxylation of both carboxyl groups.
- The presence of RebC ensures that the only product is the rebeccamycin aglycone dichloroarcyriaflavin A.
- The enzymes are similar, but not identical, to StaP and StaC, which are involved in the synthesis of staurosporine.
